Radiation Inhibits Interleukin-12 Production via Inhibition of C-Rel through the Interleukin-6/ Signal Transducer and Activator of Transcription 3 Signaling Pathway in Dendritic Cells
Radiation Inhibits Interleukin-12 Production via Inhibition of C-Rel through the Interleukin-6/ Signal Transducer and Activator of Transcription 3 Signaling Pathway in Dendritic Cells. Eun-Jung Lee, et al. PLoS One. 2016;11(1):e0146463. PMC4706448, F5

. Schematic model of the signaling pathway involved in IL-12 inhibition by irradiation in tumor-associated DCs.

Candidate Homo sapiens genes, from OCR of the figure and alias matching: IL6, TLR4, STAT3, REL, IL12B
